One subsystem of OptFlux repository model iVS941, a genome-scale metabolic model of Methanosarcina acetivorans C2A: 1 reaction and 5 genes.
The model file names no subsystems; reactions are grouped by the subsystem or pathway that their identifiers have in BiGG, VMH, KEGG or MetaCyc, so a group may be only a fragment of its pathway.

reaction | equation | compartment | EC | gene rule | PMID
tryptophan transaminase | 2 Oxoglutarate + L Tryptophan <=> L Glutamate + Indolepyruvate | cytosol | 2.6.1.27 | MA_RS03340 or MA_RS04795 or MA_RS07185 or MA_RS08890 or MA_RS09470 | -

Genes: MA_RS03340, MA_RS04795, MA_RS07185, MA_RS08890, MA_RS09470

Subsystem: Tryptophan metabolism